Alas1 (MGI:MGI:87989)
GO-CAM causal activity model. Organism: Mus musculus.

Other statements:
- Alas1 (located in mitochondrion) [PMID 18614015]